Demethylmenaquinol (cpd21089) in ModelSEED biochemistry

formula C20H24O2, charge 0

KEGG C19847

Formed in:
- 1-4-Dihydroxy-2-naphthoate + Polyprenyl diphosphate <=> CO2 + PPi + Demethylmenaquinol (rxn40487)
Consumed in:
- S-Adenosyl-L-methionine + Demethylmenaquinol <=> S-Adenosyl-homocysteine + H+ + Menaquinol (rxn16584, EC 2.1.1.163)